bioactive peptide induced signaling pathway
Signed pathway graph from BioCarta. Organism: Homo sapiens.

GTP activates or gives rise to (+) HRAS; GDP
HRAS activates or gives rise to (+) HRAS; GDP
Angiotensin II/Angiotensin R/g-alpha-s/g-beta/g-gamma is a complex of Angiotensin R/G-alpha-S/G-beta/G-gamma, AGT
Angiotensin II/Angiotensin R/g-alpha-s/g-beta/g-gamma activates or gives rise to (+) SHC/GRB2/SOS-1
SHC/GRB2/SOS-1 activates or gives rise to (+) GDP
Angiotensin II/Angiotensin R/Gq11/g-beta/g-gamma is a complex of Angiotensin R/Gq11/g-beta/g-gamma, AGT
Angiotensin II/Angiotensin R/Gq11/g-beta/g-gamma activates or gives rise to (+) PI3K
PI3K activates or gives rise to (+) PIP3
CDK5 activates or gives rise to (+) MAPT
PIP2 activates or gives rise to (+) PIP3
PIP3 activates or gives rise to (+) DAG; IP3
DAG activates or gives rise to (+) PRKCB1; PRKCA
PLCG1 activates or gives rise to (+) IP3
IP3 activates or gives rise to (+) Ca2+
Ca2+ activates or gives rise to (+) PRKCB1; PRKCA
CaM/Ca ++ is a complex of CaM, Ca2+
CaM/Ca ++ activates or gives rise to (+) PTK2B
CaM/Ca++/MLCK is a complex of MYLK, CaM/Ca ++
PTK2B activates or gives rise to (+) MAPK8; MAPK14
MAPK8 activates or gives rise to (+) MAPT
CAMKII/CaM/Ca ++/CaM/Ca ++ is a complex of CaM/Ca ++, CAMKII (8)
CAMKII/CaM/Ca ++/CaM/Ca ++/CaM/Ca ++/CaM/Ca ++ is a complex of CaM/Ca ++, CAMKII/CaM/Ca ++/CaM/Ca ++
CAMKII/CaM/Ca ++/CaM/Ca ++/CaM/Ca ++/CaM/Ca ++ activates or gives rise to (+) MAPT; CAMKII/CaM/Ca ++/CaM/Ca ++/CaM/Ca ++/CaM/Ca ++
MAPT activates or gives rise to (+) MAPT
STATS/STATS is a complex of MAPK1, FYN, MAPK3, JAK2, STATs

Genes (17): AGT, CALM3, CDK5, FYN, GRB2, HRAS, JAK2, MAPK1, MAPK14, MAPK3, MAPK8, MAPT, MYLK, PLCG1, PRKCA, PRKCB, PTK2B